A drug

## Properties
* Formula: C50H75N9O8
* Exact mass: 929.5739
* Mol weight: 930.186

## Efficacy
* Antihypertensive, Renin inhibitor

## Targets
* REN

## Pathways of the targets
* Renin-angiotensin system (hsa04614)

## Interactions
* Drug interaction

## Class
* Cardiovascular agent
* DG01925  Renin-angiotensin system inhibitor
* DG01923  Renin inhibitor
* DG03231  Antihypertensive
* DG01923  Renin inhibitor

The drug described above: Ditekiren (USAN)
KEGG drug D03741

## Classification
* Drug groups > Cardiovascular agent > DG01925  Renin-angiotensin system inhibitor > DG01923  Renin inhibitor
* Drug groups > Cardiovascular agent > DG03231  Antihypertensive > DG01923  Renin inhibitor
* Target-based classification of drugs > Enzymes > Hydrolases (EC3) > Aspartic peptidases > REN

## Cross-references
* CAS: 103336-05-6
* PubChem: 17397830
* LigandBox: D03741
* NIKKAJI: J325.981A
